MNXR182153: zeta-carotene desaturase

Reaction: ubiquinol-9 + 7,9,9'-tri-cis-neurosporene = ubiquinone-9 + 9,9'-di-cis-zeta-carotene
Mass and charge balanced.
Compounds:
- ubiquinol-9 (MNXM1094084; chebi:84424), C54H84O4, charge 0, SMILES COC1=C(O)C(C)=C(C/C=C(\C)CC/C=C(\C)CC/C=C(\C)CC/C=C(\C)CC/C=C(\C)CC/C=C(\C)CC/C=C(\C)CC/C=C(\C)CCC=C(C)C)C(O)=C1OC
- 7,9,9'-tri-cis-neurosporene (MNXM1370533; chebi:62463), C40H58, charge 0, SMILES CC(C)=CCC/C(C)=C/C=C\C(C)=C/C=C/C(C)=C/C=C/C=C(C)/C=C/C=C(/C)CC/C=C(\C)CCC=C(C)C
- ubiquinone-9 (MNXM1363635; chebi:18160), C54H82O4, charge 0, SMILES COC1=C(OC)C(=O)C(C/C=C(\C)CC/C=C(\C)CC/C=C(\C)CC/C=C(\C)CC/C=C(\C)CC/C=C(\C)CC/C=C(\C)CC/C=C(\C)CCC=C(C)C)=C(C)C1=O
- 9,9'-di-cis-zeta-carotene (MNXM2796; chebi:48716), C40H60, charge 0, SMILES CC(C)=CCC/C(C)=C/CC/C(C)=C\C=C\C(C)=C\C=C\C=C(C)\C=C\C=C(\C)CC/C=C(\C)CCC=C(C)C

The same reaction in each source database:
- ModelSEED rxn37056 (zeta-carotene desaturase; 9,9'-dicis-zeta-carotene desaturase; 9,9'-dicis-zeta-corotene:quinone oxidoreductase; RXN-11356.c.metaexp.CPD-9957_UBIQUINONE-9; ZDS): Ubiquinone-9 + 9,9'-Di-cis-zeta-carotene = 7,9,9'-tricis-Neurosporene + ubiquinol(9)
